CDP(3-) (Homo sapiens): relations recorded in Recon X
The pairs below are inferred automatically from reactions and complexes. Any citations are for those, not for the pair itself.

CDP(3-) is produced from 2'-deoxycytosine 5'-monophosphate(2-) [PMID 40615, 10215863, 10462544, 11912132, 15630091, 19766732 and 2 more]; CTP(4-) [PMID 131802, 193556, 1810251, 1851158, 2987258, 6091737 and 25 more]; D-tagatofuranose 6-phosphate(2-) [PMID 131802, 193556, 1810251, 2987258, 6091737]; UTP(4-) [PMID 1851158, 8995405, 9364474, 9488696, 9556635, 10462544 and 14 more]; cytidine 5'-monophosphate(2-) [PMID 40615, 10215863, 10462544, 11912132, 15630091, 15652174 and 6 more]; dATP(4-) [PMID 1851158, 9488696, 10462544, 10799505, 11277919, 11912132 and 3 more]; dCTP [PMID 10462544, 11912132]; dGTP [PMID 10462544, 11912132]; dolichol [PMID 12213788, 17273964]; uridine 5'-monophosphate(2-) [PMID 40615, 10462544, 11912132].
CDP(3-) is used to produce 2'-deoxycytosine 5'-monophosphate(2-) [PMID 40615, 10215863, 10462544, 11912132]; ATP(4-) [PMID 40615, 10215863, 10462544, 11912132, 17999954]; CTP(4-) [PMID 131802, 193556, 1009117, 1810251, 1851158, 2987258 and 15 more]; D-tagatofuranose 6-phosphate(2-) [PMID 131802, 193556, 1810251, 2987258, 6091737]; UTP(4-) [PMID 1851158, 9488696, 10462544, 10799505, 11277919, 11912132 and 3 more]; cytidine 5'-monophosphate(2-) [PMID 40615, 9556635, 10215863, 10400613, 10462544, 10681547 and 12 more]; dATP(4-) [PMID 1851158, 9488696, 10462544, 10799505, 11277919, 11912132 and 3 more]; dCDP(3-) [PMID 14729598]; dCTP [PMID 10462544, 11912132]; dGTP [PMID 10462544, 11912132]; pyruvate [PMID 1009117, 7154942]; thioredoxin disulfide [PMID 14729598]; uridine 5'-monophosphate(2-) [PMID 40615, 9556635, 10400613, 10462544, 10681547, 10948193 and 8 more].
CDP(3-) reacts with ADP [PMID 10462544, 11912132, 17999954]; D-tagatofuranose 1,6-bisphosphate(4-) [PMID 131802, 193556, 1810251, 2987258, 6091737]; UDP(3-) [PMID 10462544, 11912132]; dADP(3-) [PMID 10462544, 11912132]; dCDP(3-) [PMID 10462544, 11912132]; dGDP(3-) [PMID 10462544, 11912132]; hydrogenphosphate [PMID 15652174, 16752921, 17095758]; phosphoenolpyruvate [PMID 1009117, 7154942]; thioredoxin dithiol [PMID 14729598].